# UBE2D2
Type: protein
Organism: Homo sapiens
Identifier: P62837
Protein name: Ubiquitin-conjugating enzyme E2 D2

Targets:
- UBE2D2 up-regulates the activity of KPC (complex) by binding. PMID 15531880
- UBE2D2 up-regulates the activity of PDZRN3 by binding. PMID 17576800
- UBE2D2 up-regulates the activity of TRIM22 by binding. PMID 18656448
- UBE2D2 up-regulates the activity of TRIM5 by binding. PMID 18312418
- UBE2D2 up-regulates the activity of TRIM9 by binding. PMID 20085810
- UBE2D2 up-regulates the activity of VPS18 by binding. PMID 16203730
- UBE2D2 up-regulates the activity of UBR5 by ubiquitination. PMID 11714696
- UBE2D2 destabilizes PEX5 by ubiquitination. PMID 19687296